Enzyme: Dnmt3a
Organism: Mus musculus
Source: iPTMnet
Note: the organism is that of the substrates

Substrates (methylation sites) (1):
- Dnmt3a (DNA methyltransferase 3A): C706 (UniProt); PMID 21481189
